Transcription factor: SMAD1 (SMAD family member 1)
Species: Homo sapiens
Database: OmniPath curated transcription factor targets

Targets, with the resources that list them (9):
- TNFRSF11B (TNF receptor superfamily member 11b): CollecTRI, DoRothEA, GEREDB, RegNetwork, TRED, TRRUST; PMID 11139569, 14672939
- HAND1 (heart and neural crest derivatives expressed 1): CollecTRI, SIGNOR; PMID 22219353
- GADD45G (growth arrest and DNA damage inducible gamma): CollecTRI, SIGNOR; PMID 22219353
- SMAD6 (SMAD family member 6): CollecTRI, DoRothEA, ExTRI, NTNU.Curated, RegNetwork, SIGNOR, TRED; PMID 10692396, 17215250, 22072987, 22219353
- SATB2 (SATB homeobox 2): CollecTRI, SIGNOR; PMID 22219353
- CXCL2 (C-X-C motif chemokine ligand 2): CollecTRI, CytReg, DoRothEA, ExTRI, TRRUST; PMID 17363596
- DUSP9 (dual specificity phosphatase 9): KEGG
- GATA3 (GATA binding protein 3): CollecTRI, SIGNOR; PMID 22219353
- IBSP (integrin binding sialoprotein): CollecTRI, DoRothEA, NTNU.Curated, TRRUST; PMID 22492284, 23485603
